zinc chloride
Strongylocentrotus purpuratus, Comparative Toxicogenomics Database, MeSH C016837

Zinc chloride affects the localization of:
- NODAL (PMID 21337468)
